MNXR129549: omega-amidase

Reaction: ethanol (MNXM1108092) + 2 H(+) (MNXM1) + succinate (MNXM25) = 4-Ethoxy-4-oxobutanoic acid (MNXM151146) + H2O (WATER)
Mass and charge balanced.
Compounds:
- ethanol (MNXM1108092; chebi:16236), C2H6O, charge 0, SMILES CCO
- H(+) (MNXM1; mnx:PROTON), H, charge 1, SMILES [H+]
- succinate (MNXM25; chebi:30031), C4H4O4, charge -2, SMILES O=C([O-])CCC(=O)[O-]
- 4-Ethoxy-4-oxobutanoic acid (MNXM151146; chebi:88827), C6H10O4, charge 0, SMILES CCOC(=O)CCC(=O)O
- H2O (WATER; mnx:WATER), H2O, charge 0, SMILES [H]O[H]
EC numbers: 3.5.1.3 (omega-amidase)

The same reaction in each source database:
- SABIO-RK 10241: H2O + Ethylsuccinate = Ethanol + Succinate
